GATM (Homo sapiens): relations recorded in HumanCyc
These relations were computed from reaction records, so a cited paper may support only one of the underlying steps.

GATM catalyses a step that follows the step catalysed by ADPRH [PMID 3800397]; AGXT [PMID 3800397, 6783036]; AGXT2 [PMID 3800397, 20018850]; ANPEP [PMID 3800397, 8547310, 12675513]; ASL [PMID 3463959, 3800397, 6784763, 8547310, 11747432, 12408190]; CNDP2 [PMID 964683, 3800397, 4074331, 4919261, 6993048, 8547310 and 3 more]; DPEP1 [PMID 964683, 3800397, 4074331, 6293969, 8547310]; DPEP2 [PMID 3800397, 12738806]; PIPOX [PMID 3800397, 10642506]; SHMT1 [PMID 627563, 3800397, 8505317, 8547310, 8611185, 9038835]; SHMT2 [PMID 3800397, 8999870]; SLC36A1 [PMID 3800397, 8547310, 11390972, 11959859, 12809675]; SLC38A5 [PMID 3800397, 8547310, 12845534, 18195088]; SLC3A2 [PMID 3800397, 8547310, 10734121, 10863037, 14770310]; SLC6A18 [PMID 3800397, 19478081]; SLC6A5 [PMID 3800397, 8547310, 12719981]; SLC6A9 [PMID 3800397]; SLC7A5 [PMID 3800397, 8547310, 14770309, 14770310]; SLC7A6 [PMID 3800397, 8547310, 14770309, 14770310].
GATM catalyses a step that precedes the step catalysed by OAT [PMID 3800397, 6819292]; ODC1 [PMID 2317811, 2318872, 3800397, 8547310, 10623504]; OTC [PMID 893420, 3782067, 3800397]; SLC25A15 [PMID 3800397, 8547310, 14598172]; SLC25A2 [PMID 3800397, 8547310, 14598172].